Pathway: phytoene biosynthesis
Organism: Gibberella fujikuroi (strain CBS 195.34 / IMI 58289 / NRRL A-6831) (Bakanae and foot rot disease fungus) (Fusarium fujikuroi)

Class: Carotenoid biosynthesis

Sub-pathway: all-trans-phytoene from geranylgeranyl diphosphate
Step 1 of 1: Bifunctional lycopene cyclase/phytoene synthase, gene carRA, UniProt S0EQ07, EC 5.5.1.19, 2.5.1.32
  all-trans-lycopene = gamma-carotene [RHEA:32219] PMID:12172798
  gamma-carotene = all-trans-beta-carotene [RHEA:32239] PMID:12172798
  2 (2E,6E,10E)-geranylgeranyl diphosphate => 15-cis-phytoene + 2 diphosphate [RHEA:34475] PMID:12172798
  2 (2E,6E,10E)-geranylgeranyl diphosphate => (1R,2R,3R)-prephytoene diphosphate + diphosphate [RHEA:22296] PMID:12172798
  (1R,2R,3R)-prephytoene diphosphate => 15-cis-phytoene + diphosphate [RHEA:34479] PMID:12172798
  Location: Membrane; Multi-pass membrane protein
  Evidence for the pathway: experimental (PMID:12172798)
